Rxrb (MGI:MGI:98215)
Organism: Mus musculus
Type: Gene Ontology causal activity model

Annotated activities:
- Rxrb has RNA polymerase II cis-regulatory region sequence-specific DNA binding [PMID 2554307]
- Rxrb has RNA polymerase II transcription regulatory region sequence-specific DNA binding [PMID 7831303]
- Rxrb has identical protein binding; input Rxrb [PMID 7831303]
- Rxrb acts causally upstream of or within positive regulation of transcription by RNA polymerase II (input Pou5f1) [PMID 7823919]
- Rxrb acts causally upstream of or within maternal placenta development [PMID 9892670]
- Rxrb acts causally upstream of or within ventricular cardiac muscle cell differentiation [PMID 9428411]
- Rxrb acts causally upstream of or within in utero embryonic development [PMID 9892670]
- Rxrb acts causally upstream of or within cardiac muscle cell proliferation [PMID 9428411]
- Rxrb acts causally upstream of or within retinoic acid receptor signaling pathway [PMID 1312497]
- Rxrb has nuclear receptor activity [PMID 1312497]
- Rxrb has sequence-specific DNA binding; input Pou5f1 [PMID 7823919]